Organism: Escherichia coli (strain K12 / DH10B)

Sub-pathway: GMP from XMP (L-Gln route)
Step 1 of 1: GMP synthase [glutamine-hydrolyzing], gene guaA (ECDH10B_2673), UniProt B1XAY2, EC 6.3.5.2
  XMP + L-glutamine + ATP + H2O = GMP + L-glutamate + AMP + diphosphate + 2 H(+) [RHEA:11680]
  Function: Catalyzes the synthesis of GMP from XMP.
  Evidence for the pathway: by sequence model

Pathway: GMP biosynthesis (purine metabolism) in Escherichia coli (strain K12 / DH10B).
